Pathway: L-threonine biosynthesis
Organism: Hamiltonella defensa subsp. Acyrthosiphon pisum (strain 5AT)

Class: Amino-acid biosynthesis

Sub-pathway: L-threonine from L-aspartate
Step 4 of 5: Homoserine kinase, gene thrB (HDEF_1899), UniProt C4K7E6, EC 2.7.1.39
  L-homoserine + ATP = O-phospho-L-homoserine + ADP + H(+) [RHEA:13985]
  Location: Cytoplasm
  Evidence for the pathway: by sequence model
